Pathway figure: General scheme of the induction of gene expression through the Keap-1/Nrf2/ARE signaling pathway
Paper: A semi-mechanistic integrated toxicokinetic–toxicodynamic (TK/TD) model for arsenic(III) in hepatocytes. Spyros K. Stamatelos, et al. J Theor Biol. ;317:244-256. PMC4026948, F1
Possible Homo sapiens genes, matched automatically to the figure's text: KEAP1, GABPA, NFE2L2, MAF, MAFA, MAFB, MAFF, MAFG, MAFK

Caption: General scheme of the induction of gene expression through the Keap-1/Nrf2/ARE signaling pathway. ROS increase induces the dissociation of Nrf2 with Keap-1, leading to translocation of Nrf2 to the nucleus. Heterodimerization of Nrf2 with Maf and its binding to ARE leads to transactivation of ARE-inducible genes (adapted from ). The network of biochemical interactions is represented using the Systems Biology Graphical Notation (SBGN) (www.sbgn.org) ().
